EC 6.1.1.1: tyrosine--tRNA ligase (part 2 of 2)

Reaction catalysed:
- tRNA(Tyr) + L-tyrosine + ATP = L-tyrosyl-tRNA(Tyr) + AMP + diphosphate + H(+)
Other names: L-tyrosine-tRNA(Tyr) ligase (AMP-forming); tyrosine-transfer ribonucleate synthetase; tyrosine-transfer RNA ligase; tyrosine translase; tyrosine tRNA synthetase; tyrosyl-transfer ribonucleate synthetase; tyrosyl-transfer ribonucleic acid synthetase; tyrosyl-transfer RNA synthetase; tyrosyl-tRNA ligase; tyrosyl-tRNA synthetase
Class: Ligases (EC 6.-.-.-) > Forming carbon-oxygen bonds (EC 6.1.-.-) > Ligases forming aminoacyl-tRNA and related compounds (EC 6.1.1.-)
Rhea reactions: tRNA(Tyr) + L-tyrosine + ATP = L-tyrosyl-tRNA(Tyr) + AMP + diphosphate + H(+) (RHEA:10220)

- Methylocella silvestris (strain DSM 15510 / CIP 108128 / LMG 27833 / NCIMB 13906 / BL2): tyrS (B8EI82)
- Methylococcus capsulatus (strain ATCC 33009 / NCIMB 11132 / Bath): tyrS (Q60AU5)
- Moorella thermoacetica (strain ATCC 39073 / JCM 9320): tyrS (Q2RHS8)
- Mus musculus (Mouse): Yars1 (Q91WQ3), Yars2 (Q8BYL4)
- Mycobacterium bovis (strain ATCC BAA-935 / AF2122/97): tyrS (P67612)
- Mycobacterium leprae (strain TN): tyrS (Q49900)
- Mycobacterium sp. (strain JLS): tyrS (A3Q0S2)
- Mycobacterium sp. (strain KMS): tyrS (A1UH85)
- Mycobacterium sp. (strain MCS): tyrS (Q1B7S2)
- Mycobacterium tuberculosis (strain ATCC 25618 / H37Rv): tyrS (P9WFT1)
- Mycobacterium tuberculosis (strain CDC 1551 / Oshkosh): tyrS (P9WFT0)
- Mycolicibacterium fortuitum (Mycobacterium fortuitum): tyrS (Q9EUU8)
- Mycolicibacterium paratuberculosis (strain ATCC BAA-968 / K-10) (Mycobacterium paratuberculosis): tyrS (Q740F5)
- Mycoplasma capricolum subsp. capricolum (strain California kid / ATCC 27343 / NCTC 10154): tyrS (Q2SRK6)
- Mycoplasma mobile (strain ATCC 43663 / 163K / NCTC 11711) (Mesomycoplasma mobile): tyrS (Q6KH97)
- Mycoplasma mycoides subsp. mycoides SC (strain CCUG 32753 / NCTC 10114 / PG1): tyrS (Q6MST3)
- Mycoplasmoides gallisepticum (strain R(low / passage 15 / clone 2)) (Mycoplasma gallisepticum): tyrS (Q7NBH9)
- Mycoplasmoides genitalium (strain ATCC 33530 / DSM 19775 / NCTC 10195 / G37) (Mycoplasma genitalium): tyrS (P47693)
- Mycoplasmoides pneumoniae (strain ATCC 29342 / M129 / Subtype 1) (Mycoplasma pneumoniae): tyrS (P75122)
- Mycoplasmopsis agalactiae (strain NCTC 10123 / CIP 59.7 / PG2) (Mycoplasma agalactiae): tyrS (A5IZH1)
- Mycoplasmopsis pulmonis (strain UAB CTIP) (Mycoplasma pulmonis): tyrS (Q98Q81)
- Mycoplasmopsis synoviae (strain 53) (Mycoplasma synoviae): tyrS (Q4A5E2)
- Nanoarchaeum equitans (strain Kin4-M): tyrS (Q74MD3)
- Natronomonas pharaonis (strain ATCC 35678 / DSM 2160 / CIP 103997 / JCM 8858 / NBRC 14720 / NCIMB 2260 / Gabara) (Halobacterium pharaonis): tyrS (Q3IQU8)
- Neisseria gonorrhoeae (strain ATCC 700825 / FA 1090): tyrS (Q5FAF7)
- Neisseria gonorrhoeae (strain NCCP11945): tyrS (B4RP13)
- Neisseria meningitidis serogroup A / serotype 4A (strain DSM 15465 / Z2491): tyrS (Q9JVY6)
- Neisseria meningitidis serogroup B (strain ATCC BAA-335 / MC58): tyrS (Q9JXY5)
- Neisseria meningitidis serogroup C (strain 053442): tyrS (A9M1J5)
- Neisseria meningitidis serogroup C / serotype 2a (strain ATCC 700532 / DSM 15464 / FAM18): tyrS (A1KS60)
- Neurospora crassa (strain ATCC 24698 / 74-OR23-1A / CBS 708.71 / DSM 1257 / FGSC 987): cyt-18 (P12063)
- Nitratidesulfovibrio vulgaris (strain ATCC 29579 / DSM 644 / CCUG 34227 / NCIMB 8303 / VKM B-1760 / Hildenborough) (Desulfovibrio vulgaris): tyrS (Q72DH6)
- Nitrobacter winogradskyi (strain ATCC 25391 / DSM 10237 / CIP 104748 / NCIMB 11846 / Nb-255): tyrS (Q3SS12)
- Nitrosococcus oceani (strain ATCC 19707 / BCRC 17464 / JCM 30415 / NCIMB 11848 / C-107): tyrS (Q3JCM3)
- Nitrosomonas europaea (strain ATCC 19718 / CIP 103999 / KCTC 2705 / NBRC 14298): tyrS (Q82UQ1)
- Nitrosospira multiformis (strain ATCC 25196 / NCIMB 11849 / C 71): tyrS (Q2YBR1)
- Nocardia farcinica (strain IFM 10152): tyrS (Q5YYA4)
- Nostoc sp. (strain PCC 7120 / SAG 25.82 / UTEX 2576): tyrS (Q8YSU9)
- Novosphingobium aromaticivorans (strain ATCC 700278 / DSM 12444 / CCUG 56034 / CIP 105152 / NBRC 16084 / F199): tyrS (Q2G6I4)
- Oceanobacillus iheyensis (strain DSM 14371 / CIP 107618 / JCM 11309 / KCTC 3954 / HTE831): tyrS (Q8CXA5)
- Oenococcus oeni (strain ATCC BAA-331 / PSU-1): tyrS (Q04D20)
- Oleidesulfovibrio alaskensis (strain ATCC BAA-1058 / DSM 17464 / G20) (Desulfovibrio alaskensis): tyrS (Q316W7)
- Onion yellows phytoplasma (strain OY-M): tyrS (Q6YQA6)
- Opitutus terrae (strain DSM 11246 / JCM 15787 / PB90-1): tyrS (B1ZUZ4)
- Orientia tsutsugamushi (strain Boryong) (Rickettsia tsutsugamushi): tyrS (A5CC73)
- Orientia tsutsugamushi (strain Ikeda) (Rickettsia tsutsugamushi): tyrS (B3CV32)
- Parabacteroides distasonis (strain ATCC 8503 / DSM 20701 / CIP 104284 / JCM 5825 / NCTC 11152): tyrS (A6LGF1)
- Paracoccus denitrificans (strain Pd 1222): tyrS (A1B3B3)
- Paramagnetospirillum magneticum (strain ATCC 700264 / AMB-1) (Magnetospirillum magneticum): tyrS (Q2W2T6)
- Parasynechococcus marenigrum (strain WH8102): tyrS (Q7TTW9)
- Pasteurella multocida (strain Pm70): tyrS (Q9CMQ8)
- Pectobacterium atrosepticum (strain SCRI 1043 / ATCC BAA-672) (Erwinia carotovora subsp. atroseptica): tyrS (Q6D5V2)
- Pectobacterium carotovorum subsp. carotovorum (strain PC1): tyrS (C6DK25)
- Pediococcus pentosaceus (strain ATCC 25745 / CCUG 21536 / LMG 10740 / 183-1w): tyrS (Q03HI6)
- Pelagibacter ubique (strain HTCC1062): tyrS (Q4FMN5)
- Phocaeicola vulgatus (strain ATCC 8482 / DSM 1447 / JCM 5826 / CCUG 4940 / NBRC 14291 / NCTC 11154) (Bacteroides vulgatus): tyrS (A6KZL8)
- Photobacterium profundum (strain SS9): tyrS (Q6LUR9)
- Photorhabdus laumondii subsp. laumondii (strain DSM 15139 / CIP 105565 / TT01) (Photorhabdus luminescens subsp. laumondii): tyrS1 (Q7N3W6), tyrS2 (Q7N9W0)
- Phytoplasma australiense: tyrS (B1VAA7)
- Phytoplasma mali (strain AT): tyrS (B3R0D7)
- Picrophilus torridus (strain ATCC 700027 / DSM 9790 / JCM 10055 / NBRC 100828 / KAW 2/3): tyrS (Q6L2J1)
- Podospora anserina (Pleurage anserina): YTS1 (P28669)
- Pongo abelii (Sumatran orangutan) (Pongo pygmaeus abelii): YARS1 (Q5R8T5)
- Porphyromonas gingivalis (strain ATCC 33277 / DSM 20709 / CIP 103683 / JCM 12257 / NCTC 11834 / 2561): tyrS (B2RHN4)
- Porphyromonas gingivalis (strain ATCC BAA-308 / W83): tyrS (Q7MXD8)
- Prochlorococcus marinus (strain MIT 9312): tyrS (Q319F8)
- Prochlorococcus marinus (strain MIT 9313): tyrS (Q7TUT0)
- Prochlorococcus marinus (strain NATL2A): tyrS (Q46JD7)
- Prochlorococcus marinus (strain SARG / CCMP1375 / SS120): tyrS (Q7VAP7)
- Prochlorococcus marinus subsp. pastoris (strain CCMP1986 / NIES-2087 / MED4): tyrS (Q7V0D7)
- Protochlamydia amoebophila (strain UWE25): tyrS (Q6MC06)
- Pseudoalteromonas translucida (strain TAC 125): tyrS1 (Q3II62), tyrS2 (Q3ILJ9)
- Pseudomonas aeruginosa (strain ATCC 15692 / DSM 22644 / CIP 104116 / JCM 14847 / LMG 12228 / 1C / PRS 101 / PAO1): tyrS1 (Q9HWP3), tyrS2 (Q9I5Q3)
- Pseudomonas aeruginosa (strain LESB58): tyrS (B7V6L2)
- Pseudomonas aeruginosa (strain UCBPP-PA14): tyrS (Q02SV2)
- Pseudomonas fluorescens (strain ATCC BAA-477 / NRRL B-23932 / Pf-5): tyrS (Q4K517)
- Pseudomonas fluorescens (strain Pf0-1): tyrS (Q3K5W9)
- Pseudomonas paraeruginosa (strain DSM 24068 / PA7) (Pseudomonas aeruginosa (strain PA7)): tyrS (A6UZV3)
- Pseudomonas putida (strain ATCC 47054 / DSM 6125 / CFBP 8728 / NCIMB 11950 / KT2440): tyrS (Q88QQ2)
- Pseudomonas savastanoi pv. phaseolicola (strain 1448A / Race 6) (Pseudomonas syringae pv. phaseolicola (strain 1448A / Race 6)): tyrS (Q48NN3)
- Pseudomonas syringae pv. syringae (strain B728a): tyrS (Q4ZMM7)
- Pseudomonas syringae pv. tomato (strain ATCC BAA-871 / DC3000): tyrS (Q889Y8)
- Psychrobacter arcticus (strain DSM 17307 / VKM B-2377 / 273-4): tyrS (Q4FQ91)
- Pyrobaculum aerophilum (strain ATCC 51768 / DSM 7523 / JCM 9630 / CIP 104966 / NBRC 100827 / IM2): tyrS1 (Q8ZYT7), tyrS2 (Q8ZW77)
- Pyrobaculum arsenaticum (strain DSM 13514 / JCM 11321 / PZ6): tyrS (A4WN67)
- Pyrobaculum calidifontis (strain DSM 21063 / JCM 11548 / VA1): tyrS (A3MXW0)
- Pyrobaculum islandicum (strain DSM 4184 / JCM 9189 / GEO3): tyrS (A1RSH9)
- Pyrococcus abyssi (strain GE5 / Orsay): tyrS (Q9V027)
- Pyrococcus furiosus (strain ATCC 43587 / DSM 3638 / JCM 8422 / Vc1): tyrS (Q8U2H3)
- Pyrococcus horikoshii (strain ATCC 700860 / DSM 12428 / JCM 9974 / NBRC 100139 / OT-3): tyrS (O58739)
- Ralstonia nicotianae (strain ATCC BAA-1114 / GMI1000) (Ralstonia solanacearum): tyrS (Q8Y240)
- Rattus norvegicus (Rat): Yars1 (Q4KM49), Yars2 (Q5I0L3)
- Rhizobium meliloti (strain 1021) (Ensifer meliloti) (Sinorhizobium meliloti): tyrS (Q92PK5)
- Rhodopirellula baltica (strain DSM 10527 / NCIMB 13988 / SH1): tyrS (Q7UM14)
- Rhodopseudomonas palustris (strain ATCC BAA-98 / CGA009): tyrS (Q6N703)
- Rhodospirillum rubrum (strain ATCC 11170 / ATH 1.1.1 / DSM 467 / LMG 4362 / NCIMB 8255 / S1): tyrS (Q2RSR3)
- Rickettsia africae (strain ESF-5): tyrS (C3PNX7)
- Rickettsia akari (strain Hartford): tyrS (A8GNW7)
- Rickettsia bellii (strain RML369-C): tyrS (Q1RI22)
- Rickettsia canadensis (strain McKiel): tyrS (A8EYE9)
- Rickettsia conorii (strain ATCC VR-613 / Malish 7): tyrS (Q92HE8)
- Rickettsia felis (strain ATCC VR-1525 / URRWXCal2) (Rickettsia azadi): tyrS (Q4UL45)
- Rickettsia massiliae (strain Mtu5): tyrS (A8F228)
- Rickettsia peacockii (strain Rustic): tyrS (C4K0N9)
- Rickettsia prowazekii (strain Madrid E): tyrS (Q9ZCZ4)
- Rickettsia rickettsii (strain Iowa): tyrS (B0BY69)
- Rickettsia rickettsii (strain Sheila Smith): tyrS (A8GSQ1)
- Rickettsia typhi (strain ATCC VR-144 / Wilmington): tyrS (Q68WH9)
- Roseiflexus castenholzii (strain DSM 13941 / HLO8): tyrS (A7NK64)
- Roseiflexus sp. (strain RS-1): tyrS (A5UUZ9)
- Roseobacter denitrificans (strain ATCC 33942 / OCh 114) (Erythrobacter sp. (strain OCh 114)) (Roseobacter denitrificans): tyrS (Q164D9)
- Ruegeria pomeroyi (strain ATCC 700808 / DSM 15171 / DSS-3) (Silicibacter pomeroyi): tyrS (Q5LQK5)
- Ruegeria sp. (strain TM1040) (Silicibacter sp.): tyrS (Q1GI60)
- Saccharolobus islandicus (strain L.S.2.15 / Lassen #1) (Sulfolobus islandicus): tyrS (C3MJP1)
- Saccharolobus islandicus (strain M.14.25 / Kamchatka #1) (Sulfolobus islandicus): tyrS (C3MYZ9)
- Saccharolobus islandicus (strain M.16.27) (Sulfolobus islandicus): tyrS (C3N048)
- Saccharolobus islandicus (strain M.16.4 / Kamchatka #3) (Sulfolobus islandicus): tyrS (C4KJ87)
- Saccharolobus islandicus (strain Y.G.57.14 / Yellowstone #1) (Sulfolobus islandicus): tyrS (C3N8R2)
- Saccharolobus islandicus (strain Y.N.15.51 / Yellowstone #2) (Sulfolobus islandicus): tyrS (C3NMQ6)
- Saccharolobus solfataricus (strain ATCC 35092 / DSM 1617 / JCM 11322 / P2) (Sulfolobus solfataricus): tyrS (P95982)
- Saccharomyces cerevisiae (strain ATCC 204508 / S288c) (Baker's yeast): TYS1 (P36421), MSY1 (P48527)
- Salinibacter ruber (strain DSM 13855 / M31): tyrS (Q2S238)
- Salmonella agona (strain SL483): tyrS (B5F6J8)
- Salmonella arizonae (strain ATCC BAA-731 / CDC346-86 / RSK2980): tyrS (A9MEH2)
- Salmonella choleraesuis (strain SC-B67): tyrS (Q57PI8)
- Salmonella dublin (strain CT_02021853): tyrS (B5FIF4)
- Salmonella enteritidis PT4 (strain P125109): tyrS (B5QV10)
- Salmonella gallinarum (strain 287/91 / NCTC 13346): tyrS (B5RAL0)
- Salmonella heidelberg (strain SL476): tyrS (B4THC6)
- Salmonella newport (strain SL254): tyrS (B4T586)
- Salmonella paratyphi A (strain AKU_12601): tyrS (B5BKC0)
- Salmonella paratyphi A (strain ATCC 9150 / SARB42): tyrS (Q5PIK7)
- Salmonella paratyphi B (strain ATCC BAA-1250 / SPB7): tyrS (A9N034)
- Salmonella paratyphi C (strain RKS4594): tyrS (C0Q5T3)
- Salmonella schwarzengrund (strain CVM19633): tyrS (B4TV08)
- Salmonella typhi: tyrS (Q8XG70)
- Salmonella typhimurium (strain LT2 / SGSC1412 / ATCC 700720): tyrS (Q7CQK7)
- Schizosaccharomyces pombe (strain 972 / ATCC 24843) (Fission yeast): tys1 (O14055), msy1 (O74890)
- Serratia proteamaculans (strain 568): tyrS (A8GDY0)
- Shewanella oneidensis (strain ATCC 700550 / JCM 31522 / CIP 106686 / LMG 19005 / NCIMB 14063 / MR-1): tyrS (Q8EHB3)
- Shigella boydii serotype 18 (strain CDC 3083-94 / BS512): tyrS (B2U2D7)
- Shigella boydii serotype 4 (strain Sb227): tyrS (Q320Z4)
- Shigella dysenteriae serotype 1 (strain Sd197): tyrS (Q32FD6)
- Shigella flexneri: tyrS (Q83KY0)
- Shigella flexneri serotype 5b (strain 8401): tyrS (Q0T4E0)
- Shigella sonnei (strain Ss046): tyrS (Q3Z1Z3)
- Shouchella clausii (strain KSM-K16) (Alkalihalobacillus clausii): tyrS (Q5WEB8)
- Sodalis glossinidius (strain morsitans): tyrS (Q2NT02)
- Staphylococcus aureus (strain COL): tyrS (Q5HF45)
- Staphylococcus aureus (strain JH1): tyrS (A6U2J5)
- Staphylococcus aureus (strain JH9): tyrS (A5ITQ1)
- Staphylococcus aureus (strain MRSA252): tyrS (Q6GFX9)
- Staphylococcus aureus (strain MSSA476): tyrS (Q6G8J9)
- Staphylococcus aureus (strain MW2): tyrS (Q7A0M7)
- Staphylococcus aureus (strain Mu3 / ATCC 700698): tyrS (A7X3G2)
- Staphylococcus aureus (strain Mu50 / ATCC 700699): tyrS (Q99TD5)
- Staphylococcus aureus (strain N315): tyrS (Q7A537)
- Staphylococcus aureus (strain NCTC 8325 / PS 47): tyrS (Q2FXJ5)
- Staphylococcus aureus (strain Newman): tyrS (A6QHR2)
- Staphylococcus aureus (strain USA300 / TCH1516): tyrS (A8Z2P6)
- Staphylococcus aureus (strain USA300): tyrS (Q2FG09)
- Staphylococcus aureus (strain bovine RF122 / ET3-1): tyrS (Q2YTG1)
- Staphylococcus carnosus (strain TM300): tyrS (B9DN75)
- Staphylococcus epidermidis (strain ATCC 12228 / FDA PCI 1200): tyrS (Q8CS48)
- Staphylococcus epidermidis (strain ATCC 35984 / DSM 28319 / BCRC 17069 / CCUG 31568 / BM 3577 / RP62A): tyrS (Q5HNH6)
- Staphylococcus haemolyticus (strain JCSC1435): tyrS (Q4L774)
- Staphylococcus saprophyticus subsp. saprophyticus (strain ATCC 15305 / DSM 20229 / NCIMB 8711 / NCTC 7292 / S-41): tyrS (Q49YG2)
- Streptococcus agalactiae serotype III (strain NEM316): tyrS (Q8E7K0)
- Streptococcus agalactiae serotype Ia (strain ATCC 27591 / A909 / CDC SS700): tyrS (Q3K3L4)
- Streptococcus agalactiae serotype V (strain ATCC BAA-611 / 2603 V/R): tyrS (Q8E241)
- Streptococcus equi subsp. equi (strain 4047): tyrS (C0M6G7)
- Streptococcus equi subsp. zooepidemicus (strain H70): tyrS (C0MEE0)
- Streptococcus equi subsp. zooepidemicus (strain MGCS10565): tyrS (B4U045)
- Streptococcus gordonii (strain Challis / ATCC 35105 / BCRC 15272 / CH1 / DL1 / V288): tyrS (A8AZI5)
- Streptococcus mutans serotype c (strain ATCC 700610 / UA159): tyrS (Q8DS44)
- Streptococcus pneumoniae (strain 70585): tyrS (C1CAS7)
- Streptococcus pneumoniae (strain ATCC 700669 / Spain 23F-1): tyrS (B8ZPM2)
- Streptococcus pneumoniae (strain ATCC BAA-255 / R6): tyrS (Q8DN52)
- Streptococcus pneumoniae (strain CGSP14): tyrS (B2IN18)
- Streptococcus pneumoniae (strain Hungary19A-6): tyrS (B1I9G6)
- Streptococcus pneumoniae (strain JJA): tyrS (C1CH28)
- Streptococcus pneumoniae (strain P1031): tyrS (C1CN46)
- Streptococcus pneumoniae (strain Taiwan19F-14): tyrS (C1CU03)
- Streptococcus pneumoniae serotype 19F (strain G54): tyrS (B5E3A7)
- Streptococcus pneumoniae serotype 2 (strain D39 / NCTC 7466): tyrS (Q04I74)
- Streptococcus pneumoniae serotype 4 (strain ATCC BAA-334 / TIGR4): tyrS (Q97NE3)
- Streptococcus pyogenes serotype M1: tyrS (Q9A1U3)
- Streptococcus pyogenes serotype M12 (strain MGAS2096): tyrS (Q1JE22)
- Streptococcus pyogenes serotype M12 (strain MGAS9429): tyrS (Q1JNY0)
- Streptococcus pyogenes serotype M18 (strain MGAS8232): tyrS (Q8P2Y5)
- Streptococcus pyogenes serotype M2 (strain MGAS10270): tyrS (Q1JJ25)
- Streptococcus pyogenes serotype M28 (strain MGAS6180): tyrS (Q48VR3)
- Streptococcus pyogenes serotype M3 (strain ATCC BAA-595 / MGAS315): tyrS (P0DG62)
- Streptococcus pyogenes serotype M3 (strain SSI-1): tyrS (P0DG63)
- Streptococcus pyogenes serotype M4 (strain MGAS10750): tyrS (Q1J8X3)
- Streptococcus pyogenes serotype M49 (strain NZ131): tyrS (B5XJ70)
- Streptococcus pyogenes serotype M5 (strain Manfredo): tyrS (A2RC49)
- Streptococcus pyogenes serotype M6 (strain ATCC BAA-946 / MGAS10394): tyrS (Q5XE99)
- Streptococcus suis (strain 98HAH33): tyrS (A4VYU1)
- Streptococcus thermophilus (strain ATCC BAA-250 / LMG 18311): tyrS1 (Q5M2F3), tyrS2 (Q5M4D1)
- Streptococcus thermophilus (strain ATCC BAA-491 / LMD-9): tyrS (Q03IK0)
- Streptococcus thermophilus (strain CNRZ 1066): tyrS1 (Q5LXV1), tyrS2 (Q5LZR6)
- Streptococcus uberis (strain ATCC BAA-854 / 0140J): tyrS (B9DSZ3)
- Streptomyces avermitilis (strain ATCC 31267 / DSM 46492 / JCM 5070 / NBRC 14893 / NCIMB 12804 / NRRL 8165 / MA-4680): tyrS (Q829F2)
- Streptomyces coelicolor (strain ATCC BAA-471 / A3(2) / M145): tyrS (Q9RJ50)
- Streptomyces griseus subsp. griseus (strain JCM 4626 / CBS 651.72 / NBRC 13350 / KCC S-0626 / ISP 5235): tyrS (B1W1W0)
- Sulfolobus acidocaldarius (strain ATCC 33909 / DSM 639 / JCM 8929 / NBRC 15157 / NCIMB 11770): tyrS (Q4JCH6)
- Sulfurimonas denitrificans (strain ATCC 33889 / DSM 1251) (Thiomicrospira denitrificans (strain ATCC 33889 / DSM 1251)): tyrS (Q30SN2)
- Sulfurisphaera tokodaii (strain DSM 16993 / JCM 10545 / NBRC 100140 / 7) (Sulfolobus tokodaii): tyrS (Q96YV3)
- Symbiobacterium thermophilum (strain DSM 24528 / JCM 14929 / IAM 14863 / T): tyrS (Q67QD6)
- Synechococcus elongatus (strain ATCC 33912 / PCC 7942 / FACHB-805) (Anacystis nidulans R2): tyrS (Q31K19)
- Synechococcus sp. (strain ATCC 27144 / PCC 6301 / SAUG 1402/1) (Anacystis nidulans): tyrS (Q5N1U0)
- Synechococcus sp. (strain CC9605): tyrS (Q3AHU0)
- Synechococcus sp. (strain CC9902): tyrS (Q3AZE2)
- Synechococcus sp. (strain JA-2-3B'a(2-13)) (Cyanobacteria bacterium Yellowstone B-Prime): tyrS (Q2JIV0)
- Synechococcus sp. (strain JA-3-3Ab) (Cyanobacteria bacterium Yellowstone A-Prime): tyrS (Q2JSX8)
- Synechocystis sp. (strain ATCC 27184 / PCC 6803 / Kazusa): tyrS (P73141)
- Syntrophotalea carbinolica (strain DSM 2380 / NBRC 103641 / GraBd1) (Pelobacter carbinolicus): tyrS (Q3A220)
- Syntrophus aciditrophicus (strain SB): tyrS (Q2LR98)
- Thermobifida fusca (strain YX): tyrS (Q47N93)
- Thermococcus gammatolerans (strain DSM 15229 / JCM 11827 / EJ3): tyrS (C5A5R0)
- Thermococcus kodakarensis (strain ATCC BAA-918 / JCM 12380 / KOD1) (Pyrococcus kodakaraensis (strain KOD1)): tyrS (Q5JF63)
- Thermococcus onnurineus (strain NA1): tyrS (B6YWK6)
- Thermococcus sibiricus (strain DSM 12597 / MM 739): tyrS (C6A0Z6)
- Thermoplasma acidophilum (strain ATCC 25905 / DSM 1728 / JCM 9062 / NBRC 15155 / AMRC-C165): tyrS (Q9HKT3)
- Thermoplasma volcanium (strain ATCC 51530 / DSM 4299 / JCM 9571 / NBRC 15438 / GSS1): tyrS (Q979Z1)
- Thermosynechococcus vestitus (strain NIES-2133 / IAM M-273 / BP-1): tyrS (Q8DMR1)
- Thermotoga maritima (strain ATCC 43589 / DSM 3109 / JCM 10099 / NBRC 100826 / MSB8): tyrS (Q9WYU8)
- Thermus thermophilus (strain ATCC 27634 / DSM 579 / HB8): tyrS (Q5SIH0)
- Thermus thermophilus (strain ATCC BAA-163 / DSM 7039 / HB27): tyrS (P83453)
- Thiobacillus denitrificans (strain ATCC 25259 / T1): tyrS (Q3SLJ8)
- Treponema denticola (strain ATCC 35405 / DSM 14222 / CIP 103919 / JCM 8153 / KCTC 15104): tyrS (Q73PD8)
- Treponema pallidum (strain DSM 117211 / Nichols): tyrS (O83806)
- Trichormus variabilis (strain ATCC 29413 / PCC 7937) (Anabaena variabilis): tyrS (Q3MEN7)
- Tropheryma whipplei (strain TW08/27) (Whipple's bacillus): tyrS (Q83HH5)
- Tropheryma whipplei (strain Twist) (Whipple's bacillus): tyrS (Q83GS7)
- Ureaplasma parvum serovar 3 (strain ATCC 27815 / 27 / NCTC 11736): tyrS (B1AIA6)
- Ureaplasma parvum serovar 3 (strain ATCC 700970): tyrS (Q9PR27)
- Ureaplasma urealyticum serovar 10 (strain ATCC 33699 / Western): tyrS (B5ZAU9)
- Vairimorpha ceranae (strain BRL01) (Microsporidian parasite) (Nosema ceranae): NCER_100158 (C4V6W1)
- Vibrio cholerae serotype O1 (strain ATCC 39315 / El Tor Inaba N16961): tyrS1 (Q9KUQ0), tyrS2 (Q9KU92)
- Vibrio parahaemolyticus serotype O3:K6 (strain RIMD 2210633): tyrS1 (Q87J85), tyrS2 (Q87LY8)
- Vibrio vulnificus (strain CMCP6): tyrS1 (Q8D5N2), tyrS2 (Q8DBX3)
- Vibrio vulnificus (strain YJ016): tyrS1 (Q7MCN7), tyrS2 (Q7MHZ4)
- Wigglesworthia glossinidia brevipalpis: tyrS (Q8D2L6)
- Wolbachia pipientis subsp. Culex pipiens (strain wPip): tyrS (B3CM50)
- Wolbachia pipientis wMel: tyrS (Q73G50)
- Wolbachia sp. subsp. Brugia malayi (strain TRS): tyrS (Q5GT37)
- Wolbachia sp. subsp. Drosophila simulans (strain wRi): tyrS (C0R4X5)
- Wolinella succinogenes (strain ATCC 29543 / DSM 1740 / CCUG 13145 / JCM 31913 / LMG 7466 / NCTC 11488 / FDC 602W) (Vibrio succinogenes): tyrS (Q7MAH6)
- Xanthobacter versatilis: tyrS (A7INU9)
- Xanthomonas campestris pv. campestris (strain 8004): tyrS (Q4UPQ9)
- Xanthomonas campestris pv. campestris (strain ATCC 33913 / DSM 3586 / NCPPB 528 / LMG 568 / P 25): tyrS (Q8P475)
- Xanthomonas citri pv. citri (strain 306): tyrS (Q8PFT1)
- Xanthomonas euvesicatoria pv. vesicatoria (strain 85-10) (Xanthomonas campestris pv. vesicatoria): tyrS (Q3BNC2)
- Xanthomonas oryzae pv. oryzae (strain KACC10331 / KXO85): tyrS (Q5H5K1)
- Xanthomonas oryzae pv. oryzae (strain MAFF 311018): tyrS (Q2P892)
- Xenopus laevis (African clawed frog): yars1 (Q7ZX51)
- Xenopus tropicalis (Western clawed frog) (Silurana tropicalis): yars1 (Q6DIJ1)
- Xylella fastidiosa (strain 9a5c): tyrS (Q9PGX7)
- Xylella fastidiosa (strain Temecula1 / ATCC 700964): tyrS (Q87F06)
- Yersinia enterocolitica serotype O:8 / biotype 1B (strain NCTC 13174 / 8081): tyrS (A1JNV3)
- Yersinia pestis: tyrS (Q8ZE20)
- Yersinia pestis (strain Pestoides F): tyrS (A4TIS1)
- Yersinia pestis bv. Antiqua (strain Angola): tyrS (A9QZ95)
- Yersinia pestis bv. Antiqua (strain Antiqua): tyrS (Q1C791)
- Yersinia pestis bv. Antiqua (strain Nepal516): tyrS (Q1CIM5)
- Yersinia pseudotuberculosis serotype I (strain IP32953): tyrS (Q66A49)
- Yersinia pseudotuberculosis serotype IB (strain PB1/+): tyrS (B2K5H0)
- Yersinia pseudotuberculosis serotype O:1b (strain IP 31758): tyrS (A7FHM0)
- Yersinia pseudotuberculosis serotype O:3 (strain YPIII): tyrS (B1JJR1)
- Zymomonas mobilis subsp. mobilis (strain ATCC 31821 / ZM4 / CP4): tyrS (Q5NLZ3)
